1-(4-hydroxyiminomethylpyridinium)-4-(4-carbamoylpyridinium)butane
Electrophorus electricus, Comparative Toxicogenomics Database, MeSH C488676

Interactions in context:
- 1-(4-hydroxyiminomethylpyridinium)-4-(4-carbamoylpyridinium)butane inhibits the reaction [Paraoxon results in decreased activity of ACHE protein] (PMID 24065055)
